MMP28 (Homo sapiens): relations recorded in Comparative Toxicogenomics Database
Gene-to-gene relations here were derived automatically, often by joining two papers through a shared chemical. They need not mean that one gene acts on the other.

MMP28 has its expression controlled by TGFB1 [PMID 30165855].
MMP28 is affected by 17beta-estradiol [PMID 30165855]; Arsenic [PMID 25304211]; Arsenic Trioxide [PMID 15761015, 26705709]; all-trans-retinoic acid [PMID 23724009]; amphotericin B [PMID 28534445]; benzo[a]pyrene [PMID 32234424]; bis(2-ethylhexyl) phthalate [PMID 31163220]; cisplatin [PMID 27392435]; naphthoquinone [PMID 23811387]; simvastatin [PMID 17428261]; sulforaphane [PMID 31838189]; triclosan [PMID 30510588]; valproic acid [PMID 25979313].